PLD6 (Homo sapiens): relations recorded in HumanCyc
The pairs below are inferred automatically from reactions and complexes. Any citations are for those, not for the pair itself.

PLD6 catalyses a step that follows the step catalysed by CEPT1 [PMID 8530346, 9140189, 9761774, 10191259, 10893425, 12216837 and 1 more]; CHPT1; LPCAT1 [PMID 8530346, 9140189, 9761774, 16243729, 16704971, 16864775 and 4 more]; LPCAT2 [PMID 8530346, 9140189, 9761774, 16243729, 16704971, 16864775 and 4 more]; LPCAT3 [PMID 8530346, 9140189, 9761774, 16243729, 16704971, 16864775 and 4 more]; LPCAT4 [PMID 8530346, 9140189, 9761774, 16243729, 16704971, 16864775 and 4 more].
PLD6 catalyses a step that precedes the step catalysed by CDS1 [PMID 9115637]; CDS2 [PMID 9889000]; CHAT [PMID 1339386, 8530346, 9140189, 9761774]; CHDH [PMID 23906661]; CHKA [PMID 8530346, 9140189, 9761774, 17007874, 19915674]; CHKB [PMID 8530346, 9140189, 9761774, 17007874, 19915674]; PCNA [PMID 9889000]; PLPP1; PLPP2; PLPP3; PLPP4 [PMID 17590538]; PLPPR2; PLPPR3; PLPPR4; PROKR2 [PMID 9889000]; TMEM230 [PMID 9889000].